Relations of Homo sapiens 11-deoxycorticosterone in HumanCyc, through Pathway Commons
These relations were computed from reaction records, so a cited paper may support only one of the underlying steps.

11-deoxycorticosterone is produced from progesterone [PMID 3038528, 3487786, 16541276, 18381579, 18381580].